4'-dephosphorylated-1-PEtN-KDO-lipid-A acyloxyacylhydrolase
KEGG reaction R12204

Equation:
4'-Dephosphorylated 1-PEtN-KDO-lipid A + H2O <=> H. pylori KDO-lipid A + (R)-3-(Tetradecanoyloxy)hexadecanoic acid

Compounds:
- H2O (C00001, H2O)
- 4'-Dephosphorylated 1-PEtN-KDO-lipid A (C21997, C122H230N3O29P)
- H. pylori KDO-lipid A (C21998, C92H174N3O26P)
- (R)-3-(Tetradecanoyloxy)hexadecanoic acid (C22026, C30H58O4)

Substrate-product pairs:
- 4'-Dephosphorylated 1-PEtN-KDO-lipid A / H. pylori KDO-lipid A (RC00055)
- 4'-Dephosphorylated 1-PEtN-KDO-lipid A / (R)-3-(Tetradecanoyloxy)hexadecanoic acid (RC00523)

Pathways:
- Lipopolysaccharide biosynthesis (map00540)
- Metabolic pathways (map01100)

Modules:
- KDO2-lipid A modification pathway (M00867)

Enzymes:
- (EC 3.1.1.-)

Orthologs:
- lipid A 3-O-deacylase (lpxR, K09953)
